One subsystem of Sco-GEM, a genome-scale metabolic model of Streptomyces coelicolor A3(2): 2 reactions and 4 genes.
The model file names no subsystems; reactions are grouped by the subsystem or pathway that their identifiers have in BiGG, VMH, KEGG or MetaCyc, so a group may be only a fragment of its pathway.

1. glutathione peridoxase, EC 1.11.1.9
   2 Reduced glutathione + Hydrogen peroxide -> Oxidized glutathione + 2 H2O  (cytoplasm)
   Genes: SCD6.22c [SCO4444]
   Rhea 16836; KEGG R00274; MetaNetX MNXR100446

2. glutathione hydralase, EC 3.4.19.13
   Reduced glutathione + H2O <-> Cys-Gly + L-Glutamate  (cytoplasm)
   Genes: SC7H1.15 [SCO5945] or SC3C8.26 [SCO6407] or SC9B5.11 [SCO6444]
   Rhea 28810; KEGG R00494; MetaNetX MNXR100136

Genes: SCD6.22c, SC7H1.15, SC3C8.26, SC9B5.11

Subsystem: Glutathione metabolism